Pathway figure: Predicted biosynthetic pathway of flavonoid in lotus plumule
Paper: Lotus Seeds: Current Molecular Biology Insights and Future Perspectives as a Prominent Biological Resource. Jia Xin, et al. Plants (Basel). 2026 Jan;15(1). PMC12788056, F4

Caption: Predicted biosynthetic pathway of flavonoid in lotus plumule. PAL, Phenylalanine Ammonia Lyase; C4H, Cinnamate 4-Hydroxylase; 4CL, 4-Coumaryol CoA Ligase; CHS, Chalcone Synthase; CHI, Chalcone Isomerise; F3H, Flavanone 3-Hydroxylase; FLS, Flavonol Synthase; F3′H, Flavonoid 3′-Hydroxylase; UF3GaT, UDP-galactose: flavonoid 3-O-galactosyltransferase; GT, Glucosyltransferase; RT, Rhamnosyltransferase; F2H, Flavanone 2-Hydroxylase; CGT, Cyclodextrin Glycosyltransferase; FNS, Flavone Synthase; UF7GT, UDP-glucose: flavanone 7-O-glucosyltransferase. The ★ symbol indicates reported functional genes
